Batiraxcept (USAN)
KEGG drug D12271

[Properties]
Formula: C4166H6450N1130O1290S26
Exact mass: 93780.6588
Mol weight: 93838.33
Type: Peptide
Sequence: EESPFVSNPG NITGARGLTG TLRCQLQVQG EPPEVHWLRD GQILELVDST QTQVPLGEDE QGDWIVASQL RITSLQLSDT GQYQCLVFLG HQTFVSQPGY VRLEGLPYFL EEPEDRTVAA NTPFNLSCQA QGPPEPVDLL WLQDAVPLAT APGHGPQRSL HVPGLNKTSS FSCEAHNAKG VTTSRTATIT VLPQQGGGGS DKTHTCPPCP APELLGGPSV FLFPPKPKDT LMISRTPEVT CVVVDVSHED PEVKFNWYVD GVEVHNAKTK PREEQYNSTY RVVSVLTVLH QDWLNGKEYK CKVSNKALPA PIEKTISKAK GQPREPQVYT LPPSREEMTK NQVSLTCLVK GFYPSDIAVE WESNGQPENN YKTTPPVLDS DGSFFLYSKL TVDKSRWQQG NVFSCSVMHE ALHNHYTQKS LSLSPG (Disulfide bridge: 24-85, 128-173, 206-206', 209-209', 241-301, 341-405, 24'-85', 128'-173', 241'-301', 347'-405)

[Efficacy]
Antineoplastic, Receptor tyrosine kinase inhibitor

[Targets]
AXL

[Class]
Antineoplastic
DG01918  Tyrosine kinase inhibitor
DG01917  Receptor tyrosine kinase inhibitor

[Classification]
Drug groups > Antineoplastic > DG01918  Tyrosine kinase inhibitor > DG01917  Receptor tyrosine kinase inhibitor
Target-based classification of drugs > Protein kinases > Receptor tyrosine kinases (RTK) > AXL family > AXL

[Comment]
Treatment of ovarian cancer

[Cross-references]
CAS: 2268717-61-7
PubChem: 497620684
